# Basal-body rod modification protein FlgD (flgD, b1075, UniProt P75936)

Organism: Escherichia coli K-12 MG1655
General function: bacterial-type flagellum organization
Specific function: Required for flagellar hook formation. May act as a scaffolding protein.

## Gene Ontology
Function: bacterial-type flagellum organization